Organism: Brucella melitensis biotype 1 (strain ATCC 23456 / CCUG 17765 / NCTC 10094 / 16M)

Member: 7-cyano-7-deazaguanine synthase, gene queC (BMEI0095), UniProt Q8YJI8, EC 6.3.4.20
  7-carboxy-7-carbaguanine + NH4(+) + 2 ATP => 7-cyano-7-carbaguanine + 2 AMP + 2 diphosphate + 2 H(+) [RHEA:27982]
  7-carboxy-7-carbaguanine + ATP + H(+) => 7-carboxyadenylyl-7-carbaguanine + diphosphate [RHEA:85175]
  7-carboxyadenylyl-7-carbaguanine + NH4(+) => 7-amido-7-carbaguanine + AMP + 2 H(+) [RHEA:85179]
  7-amido-7-carbaguanine + ATP => 7-iminomethyladenylyl-7-carbaguanine + diphosphate [RHEA:85183]
  7-iminomethyladenylyl-7-carbaguanine => 7-cyano-7-carbaguanine + AMP + H(+) [RHEA:85187]
  Cofactors: Zn(2+)
  Evidence for the pathway: by sequence model

Pathway: 7-cyano-7-deazaguanine biosynthesis (purine metabolism) in Brucella melitensis biotype 1 (strain ATCC 23456 / CCUG 17765 / NCTC 10094 / 16M).
